MNXR135530: UDP-sulfoquinovose:diacylglycerol alpha-D-sulfoquinovosyltransferase

Reaction: UDP (MNXM1102128) + H(+) (MNXM1) + SQDG (MNXM93939) = UDP-alpha-D-6-sulfoquinovose (MNXM3379) + 1,2-Diacyl-sn-glycerol (MNXM738571)
Mass and charge balanced.
Compounds:
- UDP (MNXM1102128; chebi:58223), C9H11N2O12P2, charge -3, SMILES O=C1C=CN([C@@H]2O[C@H](COP(=O)([O-])OP(=O)([O-])[O-])[C@@H](O)[C@H]2O)C(=O)N1
- H(+) (MNXM1; mnx:PROTON), H, charge 1, SMILES [H+]
- SQDG (MNXM93939; seedM:cpd14231), C11H15O12S*2, charge -1, SMILES [*]C(=O)OC[C@H](CO[C@H]1O[C@H](CS(=O)(=O)[O-])[C@@H](O)[C@H](O)[C@H]1O)OC([*])=O
- UDP-alpha-D-6-sulfoquinovose (MNXM3379; chebi:60009), C15H21N2O19P2S, charge -3, SMILES O=C1C=CN([C@@H]2O[C@H](COP(=O)([O-])OP(=O)([O-])O[C@H]3O[C@H](CS(=O)(=O)[O-])[C@@H](O)[C@H](O)[C@H]3O)[C@@H](O)[C@H]2O)C(=O)N1
- 1,2-Diacyl-sn-glycerol (MNXM738571; seedM:cpd11423), C5H6O5*2, charge 0, SMILES [*]C(=O)OCC(CO)OC([*])=O
EC numbers: 2.4.1.-

The same reaction in each source database:
- ModelSEED rxn07172 (UDP-sulfoquinovose:diacylglycerol alpha-D-sulfoquinovosyltransferase; R06867; UDP-sulfoquinovose:DAG sulfoquinovosyltransferase (sulfolipid synthase) (SQD2)): UDP-6-sulfoquinovose + 1,2-Diacyl-sn-glycerol = UDP + SQDG
- ModelSEED rxn31311 (UDP-sulfoquinovose:DAG sulfoquinovosyltransferase (sulfolipid synthase) (SQD2); R_R06867_c; UDP-sulfoquinovose:diacylglycerol alpha-D-sulfoquinovosyltransferase): UDP-6-sulfoquinovose + 1,2-Diacyl-sn-glycerol = UDP + SQDG
